# [Ile5,Trp23]PTHrP-(5-36)
Type: peptide

Targets:
PTH1 receptor [PTH1R] (antagonist; pIC50 7.0; human; PMID 10537121)
PTH2 receptor [PTH2R] (antagonist; pIC50 7.0; human; PMID 10537121)